Reaction catalysed:
- chlorophyllide a + oxidized 2[4Fe-4S]-[ferredoxin] + 2 ADP + 2 phosphate = protochlorophyllide a + reduced 2[4Fe-4S]-[ferredoxin] + 2 ATP + 2 H2O
Rhea reactions: chlorophyllide a + oxidized 2[4Fe-4S]-[ferredoxin] + 2 ADP + 2 phosphate = protochlorophyllide a + reduced 2[4Fe-4S]-[ferredoxin] + 2 ATP + 2 H2O (RHEA:28202)
Cofactors recorded on its proteins: [4Fe-4S] cluster (327)
Pathways recorded on its proteins:
- Porphyrin-containing compound metabolism; chlorophyll biosynthesis (light-independent) (210)
- Porphyrin-containing compound metabolism; bacteriochlorophyll biosynthesis (light-independent) (117)

Swiss-Prot proteins (327 in 139 organisms):
- Acaryochloris marina (strain MBIC 11017): chlB (B0C929), chlL (B0C7T2), chlN (B0C7T1)
- Acidiphilium rubrum: bchB (Q9WXB5), bchL (Q9WXB7), bchN (Q9WXB4)
- Adiantum capillus-veneris (Maidenhair fern): chlB (Q85FN8), chlL (Q85FG5), chlN (Q85FG6)
- Angiopteris evecta (Mule's foot fern) (Polypodium evectum): chlB (A2T312), chlL (A2T392), chlN (A2T391)
- Anthoceros angustus (Hornwort) (Anthoceros formosae): chlB (Q85AC2), chlL (Q85A82), chlN (Q85A72)
- Araucaria heterophylla (Norfolk Island pine): chlB (P37843)
- Auxenochlorella protothecoides (Green microalga) (Chlorella protothecoides): chlB (Q6VQA8), chlL (Q6VQA9), chlN (Q7YKW4)
- Bazzania trilobata (Greater whipwort) (Jungermannia trilobata): chlB (P37844)
- Bradyrhizobium sp. (strain BTAi1 / ATCC BAA-1182): bchB (A5EQ82), bchL (A5EQ80), bchN (A5EQ83)
- Bradyrhizobium sp. (strain ORS 278): bchB (A4YNP2), bchL (A4YNP4), bchN (A4YNP1)
- Cereibacter sphaeroides (strain ATCC 17023 / DSM 158 / JCM 6121 / CCUG 31486 / LMG 2827 / NBRC 12203 / NCIMB 8253 / ATH 2.4.1.) (Rhodobacter sphaeroides): bchB (Q9Z5D9), bchL (Q9RFD6), bchN (Q9RFD4)
- Cereibacter sphaeroides (strain ATCC 17025 / ATH 2.4.3) (Rhodobacter sphaeroides): bchB (A4WR96), bchL (A4WR94), bchN (A4WR97)
- Cereibacter sphaeroides (strain ATCC 17029 / ATH 2.4.9) (Rhodobacter sphaeroides): bchB (A3PL17), bchL (A3PL19), bchN (A3PL16)
- Cereibacter sphaeroides (strain KD131 / KCTC 12085) (Rhodobacter sphaeroides): bchB (B9KK25), bchL (B9KK27), bchN (B9KK24)
- Chaetosphaeridium globosum (Charophycean green alga) (Herposteiron globosum): chlB (Q8MA01), chlL-A (Q8LU58), chlN-1 (Q8LW53)
- Chara vulgaris (Common stonewort): chlB (Q1ACL5), chlL (Q1ACE0), chlN (Q1ACE1)
- Chlamydomonas applanata (Chlamydomonas humicola): chlB (P37823)
- Chlamydomonas moewusii (Chlamydomonas eugametos): chlB (P17652)
- Chlamydomonas pitschmannii: chlB (P37824)
- Chlamydomonas reinhardtii (Chlamydomonas smithii): chlB (P36437), chlL (Q00469), chlN (P29683)
- Chlorella vulgaris (Green alga): chlB (P56302), chlL (P56291), chlN (P56303)
- Chlorobaculum parvum (strain DSM 263 / NCIMB 8327) (Chlorobium vibrioforme subsp. thiosulfatophilum): bchB (B3QQZ3), bchL (B3QQZ4)
- Chlorobaculum tepidum (strain ATCC 49652 / DSM 12025 / NBRC 103806 / TLS) (Chlorobium tepidum): bchB (Q9F715), bchL (Q9F714), bchN (Q9F716)
- Chlorobium chlorochromatii (strain CaD3): bchB (Q3APL0), bchL (Q3APL1), bchN (Q3APK9)
- Chlorobium limicola (strain DSM 245 / NBRC 103803 / 6330): bchB (B3EGV4), bchL (B3EGV3)
- Chlorobium luteolum (strain DSM 273 / BCRC 81028 / 2530) (Pelodictyon luteolum): bchB (Q3B6C7), bchL (Q3B6C6), bchN (Q3B6C8)
- Chlorobium phaeobacteroides (strain BS1): bchB (B3EP24), bchL (B3ENS3)
- Chlorobium phaeobacteroides (strain DSM 266 / SMG 266 / 2430): bchB (A1BIZ8), bchL (A1BIZ7), bchN (A1BIZ9)
- Chlorobium phaeovibrioides (strain DSM 265 / 1930) (Prosthecochloris vibrioformis (strain DSM 265)): bchB (A4SCU5), bchL (A4SCU6)
- Chloroflexus aggregans (strain MD-66 / DSM 9485): bchB (B8G945), bchL (B8G943)
- Chloroflexus aurantiacus (strain ATCC 29364 / DSM 637 / Y-400-fl): bchB (B9LKM4), bchL (B9LKM2)
- Chloroflexus aurantiacus (strain ATCC 29366 / DSM 635 / J-10-fl): bchB (Q9F6X5), bchL (Q9F6X3), bchN (Q9F6X6)
- Chloroherpeton thalassium (strain ATCC 35110 / GB-78): bchB (B3QZE2), bchL (B3QZE1), bchN (B3QZE3)
- Chlorokybus atmophyticus (Soil alga): chlB (Q19V92), chlL (Q19V52), chlN (Q19V53)
- Cibotium schiedei (Mexican tree fern): chlB (Q32067)
- Claytosmunda claytoniana (Interrupted fern) (Osmunda claytoniana): chlB (P37851)
- Crocosphaera subtropica (strain ATCC 51142 / BH68) (Cyanothece sp. (strain ATCC 51142)): chlB (B1X0L5)
- Cyanophora paradoxa: chlB (P48099), chlL (P48110), chlN (P48100)
- Cyanothece sp. (strain PCC 7425 / ATCC 29141): chlB (B8HSK3), chlL (B8HUQ3)
- Cycas taitungensis (Prince sago) (Cycas taiwaniana): chlB (A6H5E7), chlL (A6H5Q2), chlN (A6H5Q1)
- Dinoroseobacter shibae (strain DSM 16493 / NCIMB 14021 / DFL 12): bchB (A8LQ28), bchL (A8LQ30), bchN (A8LQ27)
- Diphasiastrum complanatum (Issler's clubmoss) (Lycopodium complanatum): chlB (P37848)
- Ephedra altissima (High-climbing jointfir): chlB (P37846)
- Equisetum arvense (Field horsetail) (Common horsetail): chlB (P37845)
- Equisetum scirpoides (Dwarf-scouring rush) (Hippochaete scirpoides): chlB (Q32214)
- Ginkgo biloba (Ginkgo) (Maidenhair tree): chlB (P36208)
- Gloeobacter violaceus (strain ATCC 29082 / PCC 7421): chlB (Q7NP43), chlL (Q7NI14), chlN (Q7NI15)
- Gloeothece citriformis (strain PCC 7424) (Cyanothece sp. (strain PCC 7424)): chlB (B7KC04)
- Halorhodospira halophila (strain DSM 244 / SL1) (Ectothiorhodospira halophila (strain DSM 244 / SL1)): bchB (A1WXI8), bchL (A1WXI6), bchN (A1WXI9)
- Heliobacterium mobile (Heliobacillus mobilis): bchB (Q9ZGE8), bchL (Q9ZGF0), bchN (Q9ZGE9)
- Heliobacterium modesticaldum (strain ATCC 51547 / Ice1): bchB (B0TBM8), bchL (B0TBM6), bchN (B0TBM7)
- Huperzia lucidula (Shining clubmoss) (Lycopodium lucidulum): chlB (Q5SCX2), chlL (Q5SCY9), chlN (Q5SCY8)
- Isoetes echinospora (Spiny-spored quillwort) (Isoetes tenella): chlB (Q32450)
- Jannaschia sp. (strain CCS1): bchB (Q28W35), bchL (Q28W37), bchN (Q28W34)
- Larix decidua (European larch): chlL (Q695L6)
- Leptolyngbya boryana (Plectonema boryanum): chlB (P95463), chlL (Q00237), chlN (Q04607)
- Marchantia polymorpha (Common liverwort) (Marchantia aquatica): chlB (P26238), chlL (P06267), chlN (P26156)
- Mesostigma viride (Green alga): chlB (Q9MUR9), chlL (Q9MUM2), chlN (Q9MUM1)
- Metasequoia glyptostroboides (Dawn redwood) (Sequoia glyptostroboides): chlB (P37849)
- Methylobacterium radiotolerans (strain ATCC 27329 / DSM 1819 / JCM 2831 / NBRC 15690 / NCIMB 10815 / 0-1): bchB (B1LSG1), bchL (B1LSF9)
- Methylobacterium sp. (strain 4-46): bchB (B0UDK6), bchL (B0UDK8)
- Methylocella silvestris (strain DSM 15510 / CIP 108128 / LMG 27833 / NCIMB 13906 / BL2): bchB (B8EPX7), bchL (B8EPX5)
- Methylorubrum extorquens (strain CM4 / NCIMB 13688) (Methylobacterium extorquens): bchL (B7KVV7)
- Methylorubrum extorquens (strain PA1) (Methylobacterium extorquens): bchL (A9W9E2)
- Methylorubrum populi (strain ATCC BAA-705 / NCIMB 13946 / BJ001) (Methylobacterium populi): bchL (B1ZBP2)
- Microcystis aeruginosa (strain NIES-843 / IAM M-2473): chlB (B0JGE2), chlL (B0JVB1)
- Nephrolepis exaltata (Boston sword fern) (Polypodium exaltatum): chlB (P37850)
- Nephroselmis olivacea (Green alga): chlB (Q9T467), chlL-A (Q9T399), chlN-1 (Q9T4F6)
- Nostoc punctiforme (strain ATCC 29133 / PCC 73102): chlB (B2J0C5), chlL (B2IUL7)
- Nostoc sp. (strain PCC 7120 / SAG 25.82 / UTEX 2576): chlB (Q8YRK5), chlL (Q8YM62), chlN (Q8YM64)
- Oltmannsiellopsis viridis (Marine flagellate) (Oltmannsiella viridis): chlB (Q20EY2), chlL (Q20EX9), chlN (Q20EX8)
- Parasynechococcus marenigrum (strain WH8102): chlB (Q7U5I3), chlL (Q7U5I2), chlN (Q7U5I4)
- Pelodictyon phaeoclathratiforme (strain DSM 5477 / BU-1): bchB (B4SC78), bchL (B4SC79)
- Physcomitrium patens (Spreading-leaved earth moss) (Physcomitrella patens): chlB (Q6YXN5), chlL (Q6YXQ7), chlN (Q6YXP4)
- Picea abies (Norway spruce) (Picea excelsa): chlL (O47041)
- Picea mariana (Black spruce) (Abies mariana): chlB (P37853)
- Picosynechococcus sp. (strain ATCC 27264 / PCC 7002 / PR-6) (Agmenellum quadruplicatum): chlB (B1XP49), chlL (Q53450)
- Pinus contorta (Shore pine) (Lodgepole pine): chlL (P26181), chlN (P26180)
- Pinus koraiensis (Korean pine): chlB (Q85X76), chlL (Q85WT6), chlN (Q85WU5)
- Pinus strobus (Eastern white pine): chlB (Q95666)
- Pinus thunbergii (Japanese black pine) (Pinus thunbergiana): chlB (Q00864), chlL (P41645), chlN (P41646)
- Pleurastrum terricola (Filamentous green alga) (Leptosira terrestris): chlB (A6YGA3), chlL (A6YGA4), chlN (A6YGA5)
- Pleurozium schreberi (Schreber's big red stem moss) (Calliergonella schreberi): chlB (P37854)
- Polystichum acrostichoides (Christmas fern) (Nephrodium acrostichoides): chlL (P36439)
- Polytrichum commune (Haircap moss): chlB (P37852)
- Porphyra purpurea (Red seaweed) (Ulva purpurea): chlB (P51278), chlL (P51187), chlN (P51188)
- Prochlorococcus marinus (strain AS9601): chlB (A2BQ25), chlL (A2BQ24), chlN (A2BQ26)
- Prochlorococcus marinus (strain MIT 9211): chlB (A9BEG7), chlL (A9BEG6), chlN (A9BEG8)
- Prochlorococcus marinus (strain MIT 9215): chlB (A8G3Q9), chlL (A8G3Q8), chlN (A8G3R0)
- Prochlorococcus marinus (strain MIT 9301): chlB (A3PBR8), chlL (A3PBR7), chlN (A3PBR9)
- Prochlorococcus marinus (strain MIT 9303): chlB (A2C7T5), chlL (A2C7T4), chlN (A2C7T6)
- Prochlorococcus marinus (strain MIT 9312): chlB (Q31BZ0), chlL (Q31BZ1), chlN (Q31BY9)
- Prochlorococcus marinus (strain MIT 9313): chlB (Q7V6E8), chlL (Q7V6E7), chlN (Q7V6E9)
- Prochlorococcus marinus (strain MIT 9515): chlB (A2BVK6), chlL (A2BVK5), chlN (A2BVK7)
- Prochlorococcus marinus (strain NATL1A): chlB (A2C101), chlL (A2C0Z9), chlN (A2C100)
- Prochlorococcus marinus (strain NATL2A): chlB (Q46GN4), chlL (Q46GN6), chlN (Q46GN5)
- Prochlorococcus marinus (strain SARG / CCMP1375 / SS120): chlB (Q7VD38), chlL (Q7VD39), chlN (Q7VD37)
- Prochlorococcus marinus subsp. pastoris (strain CCMP1986 / NIES-2087 / MED4): chlB (Q7V2D6), chlL (Q7V2D7), chlN (Q7V2D5)
- Prosthecochloris aestuarii (strain DSM 271 / SK 413): bchB (B4S592), bchL (B4S591)
- Pyropia yezoensis (Susabi-nori) (Porphyra yezoensis): chlB (Q1XDK8), chlL (Q1XDV0), chlN (Q1XDU9)
- Rhodobacter capsulatus (Rhodopseudomonas capsulata): bchL (P0CY53)
- Rhodobacter capsulatus (strain ATCC BAA-309 / NBRC 16581 / SB1003): bchB (P26163), bchL (D5ANS3), bchN (P26164)
- Rhodopseudomonas palustris (strain ATCC BAA-98 / CGA009): bchB (Q6N9K2), bchL (Q6N9K0), bchN (Q6N9K3)
- Rhodopseudomonas palustris (strain BisA53): bchB (Q07RY4), bchL (Q07RY2), bchN (Q07RY5)
- Rhodopseudomonas palustris (strain BisB18): bchB (Q219R0), bchL (Q219Q8), bchN (Q219R1)
- Rhodopseudomonas palustris (strain BisB5): bchB (Q132N3), bchL (Q132N5), bchN (Q132N2)
- Rhodopseudomonas palustris (strain HaA2): bchB (Q2ISY7), bchL (Q2ISY9), bchN (Q2ISY6)
- Rhodopseudomonas palustris (strain TIE-1): bchB (B3Q7C5), bchN (B3Q7C4)
- Rhodospirillum centenum (strain ATCC 51521 / SW): bchL (B6ITW5)
- Rhodospirillum rubrum: bchL (Q9L8J5)
- Rhodospirillum rubrum (strain ATCC 11170 / ATH 1.1.1 / DSM 467 / LMG 4362 / NCIMB 8255 / S1): bchB (Q2RWR9), bchL (Q2RWS1), bchN (Q2RWR8)
- Rippkaea orientalis (strain PCC 8801 / RF-1) (Cyanothece sp. (strain PCC 8801)): chlB (B7JV38), chlL (B7JYK3)
- Roseiflexus castenholzii (strain DSM 13941 / HLO8): bchB (A7NJG0), bchL (A7NJG1), bchN (A7NJF9)
- Roseiflexus sp. (strain RS-1): bchB (A5UUJ5), bchL (A5UUJ4), bchN (A5UUJ6)
- Roseobacter denitrificans (strain ATCC 33942 / OCh 114) (Erythrobacter sp. (strain OCh 114)) (Roseobacter denitrificans): bchB (Q16DS0), bchL (Q16DS2), bchN (Q16DR9)
- Rubrivivax gelatinosus (strain NBRC 100245 / IL144): bchB (Q9JPA3), bchL (Q9JPA5), bchN (Q9JPA2)
- Salvinia auriculata (Eared water-moss) (Salvinia rotundifolia): chlB (P37855)
- Selaginella mollis (Spikemoss): chlB (P37856)
- Sphaeropteris cooperi (Australian tree fern) (Cyathea cooperi): chlB (Q33076)
- Spinulum annotinum (Stiff clubmoss) (Lycopodium annotinum): chlB (P37847)
- Stangeria eriopus (Natal grass cycad) (Lomaria eriopus): chlB (Q33093)
- Staurastrum punctulatum (Green alga) (Cosmoastrum punctulatum): chlB (Q32RS2), chlL (Q32RZ7), chlN (Q32RZ8)
- Stigeoclonium helveticum (Green alga): chlB (Q06SE5), chlL (Q06SC7), chlN (Q06SE3)
- Synechococcus elongatus (strain ATCC 33912 / PCC 7942 / FACHB-805) (Anacystis nidulans R2): chlB (Q8GJN0), chlL (P54207), chlN (P54208)
- Synechococcus sp. (strain ATCC 27144 / PCC 6301 / SAUG 1402/1) (Anacystis nidulans): chlB (Q5MZS4), chlL (Q5N5U1), chlN (Q5N5U2)
- Synechococcus sp. (strain CC9311): chlB (Q0I8P5), chlL (Q0I8P4), chlN (Q0I8P6)
- Synechococcus sp. (strain CC9605): chlB (Q3ALL7), chlL (Q3ALL9), chlN (Q3ALL6)
- Synechococcus sp. (strain CC9902): chlB (Q3AWT5), chlL (Q3AWT4), chlN (Q3AWT6)
- Synechococcus sp. (strain JA-2-3B'a(2-13)) (Cyanobacteria bacterium Yellowstone B-Prime): chlB (Q2JJM9), chlL (Q2JMP3), chlN (Q2JMP5)
- Synechococcus sp. (strain JA-3-3Ab) (Cyanobacteria bacterium Yellowstone A-Prime): chlB (Q2JVX9), chlL (Q2JS74), chlN (Q2JS72)
- Synechococcus sp. (strain RCC307): chlB (A5GUA9), chlL (A5GUB0), chlN (A5GUA8)
- Synechococcus sp. (strain WH7803): chlB (A5GJI2), chlL (A5GJI1), chlN (A5GJI3)
- Synechocystis sp. (strain ATCC 27184 / PCC 6803 / Kazusa): chlB (Q55607), chlL (P28373), chlN (P28372)
- Tetradesmus obliquus (Green alga) (Acutodesmus obliquus): chlB (Q1KVW2), chlL (Q1KVR9), chlN (Q1KVX6)
- Thermosynechococcus vestitus (strain NIES-2133 / IAM M-273 / BP-1): chlB (Q8DGC6), chlL (Q8DGH0), chlN (Q8DGH2)
- Trichodesmium erythraeum (strain IMS101): chlB (Q10Y17), chlL (Q115L1), chlN (Q115L3)
- Trichormus variabilis (strain ATCC 29413 / PCC 7937) (Anabaena variabilis): chlB (Q3M7G3), chlL (Q3MAN6), chlN (Q3MAN8)
- Zamia fischeri (Cycad): chlB (P37857)
- Zygnema circumcarinatum (Green alga): chlB (Q32RP9), chlL (Q32RK7), chlN (Q32RK6)

This is EC 1.3.7.7, ferredoxin:protochlorophyllide reductase (ATP-dependent).
Other names: light-independent protochlorophyllide reductase
Class: Oxidoreductases (EC 1.-.-.-) > Acting on the CH-CH group of donors (EC 1.3.-.-) > With an iron-sulfur protein as acceptor (EC 1.3.7.-)
Comments:
- Occurs in photosynthetic bacteria, cyanobacteria, green algae and gymnosperms.
- The enzyme catalyzes trans-reduction of the D-ring of protochlorophyllide; the product has the (7S,8S)-configuration.
- Unlike EC 1.3.1.33 light is not required.
- The enzyme contains a [4Fe-4S] cluster, and structurally resembles the Fe protein/MoFe protein complex of EC 1.18.6.1, which catalyzes an ATP-driven reduction.
